Possible Homo sapiens genes, matched automatically to the figure's text: BRCA1, RIF1, LIG4, RAD51, BRCA2
Possible Mus musculus genes, matched automatically to the figure's text: Brca1, Rif1, Lig4, Rad51, Brca2

Caption: Loss of p53‐binding protein 1 (53BP1)‐induced resistance mechanism to poly(ADP‐ribose) polymerase (PARP) inhibitor in breast cancer susceptibility gene 1 (BRCA1)‐ and breast cancer susceptibility gene 2 (BRCA2)‐deficient cells through double‐strand break (DSB) repair and ensuing pathways during the S/G2 cell cycle phase were compared. Pathway differences in PARP inhibitor sensitivity with additional loss of 53BP1 were analyzed in (A) BRCA1‐deficient and (B) BRCA2‐deficient cells. CDK, cyclin‐dependent kinase; CtIP, C‐terminal‐binding protein interacting protein; DNA‐PKcs, DNA‐dependent protein kinase catalytic subunit; HR, homologous recombination; Lig4, DNA ligase IV; NHEJ, non‐homologous end joining; RIF1, Rap1‐interacting factor 1
Paper: Crosstalk of DNA double‐strand break repair pathways in poly(ADP‐ribose) polymerase inhibitor treatment of breast cancer susceptibility gene 1/2‐mutated cancer. Shigeaki Sunada, et al. Cancer Sci. 2018 Apr;109(4):893-899. PMC5891174, F3
Pathway figure: Crosstalk of DNA double‐strand break repair pathways in poly(ADP‐ribose) polymerase inhibitor treatment of breast cancer susceptibility gene 1/2‐mutated cancer.
